Enzyme: Transferred to 2.3.1.234
EC 2.6.99.4
Class: Transferases > Transferring nitrogenous groups > Transferring other nitrogenous groups

Comment
* Transferred entry: N6-L-threonylcarbamoyladenine synthase. Now EC 2.3.1.234, N6-L-threonylcarbamoyladenine synthase.

History
* EC 2.6.99.4 created 2014, deleted 2014
